Organism: Homo sapiens

Receptors in cell-cell communication lists:
- NRXN1 (Neurexin-1): listed by Baccin 2019 (via LIANA), CellTalkDB, Cellinker (via LIANA), ConnectomeDB2025, EMBRACE (via LIANA), LIANA consensus, LRdb, NicheNet v1, NicheNet v2, OmniPath ligrecextra, Ramilowski 2015, connectomeDB2020, iTALK; secreted ligand; inferred from the human pair; literature supported; stimulation; PMID 26198319, 32196115, 9856994, 31566781
- NRXN2 (Neurexin-2): listed by Baccin 2019 (via LIANA), CellTalkDB, Cellinker (via LIANA), ConnectomeDB2025, EMBRACE (via LIANA), LIANA consensus, LRdb, NicheNet v1, NicheNet v2, OmniPath ligrecextra, Ramilowski 2015, connectomeDB2020, iTALK; secreted ligand; inferred from the human pair; literature supported; stimulation; PMID 26198319, 9856994, 31566781
- NRXN3 (Neurexin-3): listed by Baccin 2019 (via LIANA), CellTalkDB, Cellinker (via LIANA), ConnectomeDB2025, EMBRACE (via LIANA), LIANA consensus, LRdb, NicheNet v1, NicheNet v2, OmniPath ligrecextra, Ramilowski 2015, connectomeDB2020, iTALK; secreted ligand; inferred from the human pair; literature supported; stimulation; PMID 26198319, 32196115, 9856994, 31566781
- A0A0A0MR89: listed by OmniPath ligrecextra; PMID 9856994

Ligand: NXPH3
Protein name: Neurexophilin-3